Dithiothreitol
Mus musculus, Comparative Toxicogenomics Database, MeSH D004229

Dithiothreitol results in increased expression of mRNA:
- Atf4, Ddit3, Fgf21 (PMID 27226639)

Dithiothreitol results in increased phosphorylation of protein:
- Eif2s1 (PMID 30385349)

Interactions in context:
- Dithiothreitol inhibits the reaction [Cadmium Chloride inhibits the reaction [diphenyldiselenide results in decreased activity of ALAD protein]] (PMID 20472051)
- Dithiothreitol inhibits the reaction [Ziram results in decreased expression of and results in increased degradation of CASP1 protein] (PMID 25929180)
- Dithiothreitol inhibits the reaction [2-methyl-3-(2-((4-nitrooxybutyloxy)carbonyl)vinyl)phenyl ursodeoxycholic acid ester results in decreased activity of CASP3 protein] (PMID 11226294)
- Dithiothreitol inhibits the reaction [Nitric Oxide Donors inhibits the reaction [[TNF protein co-treated with Galactosamine] results in increased activity of CASP3 protein]] (PMID 9388267)
- Dithiothreitol inhibits the reaction [2-methyl-3-(2-((4-nitrooxybutyloxy)carbonyl)vinyl)phenyl ursodeoxycholic acid ester results in decreased activity of CASP8 protein] (PMID 11226294)
- Dithiothreitol inhibits the reaction [2-methyl-3-(2-((4-nitrooxybutyloxy)carbonyl)vinyl)phenyl ursodeoxycholic acid ester results in decreased activity of CASP9 protein] (PMID 11226294)
- Dithiothreitol inhibits the reaction [Melitten binds to and results in decreased activity of CHUK protein] (PMID 17067557)
- Dithiothreitol inhibits the reaction [Melitten inhibits the reaction [Nitroprusside results in increased activity of CHUK protein]] (PMID 17067557)
- EIF2S1 protein mutant form inhibits the reaction [Dithiothreitol results in increased phosphorylation of EIF2S1 protein] (PMID 30385349)
- indolo(3,2-b)carbazole inhibits the reaction [Dithiothreitol results in increased expression of FGF21 mRNA] (PMID 27226639)
- Dithiothreitol inhibits the reaction [farrerol results in increased expression of HMOX1 protein] (PMID 26111761)
- Dithiothreitol inhibits the reaction [hydroquinone results in increased expression of HMOX1 protein] (PMID 23290930)
- Dithiothreitol inhibits the reaction [Melitten binds to and results in decreased activity of IKBKB protein] (PMID 17067557)
- Dithiothreitol inhibits the reaction [Melitten inhibits the reaction [Nitroprusside results in increased activity of IKBKB protein]] (PMID 17067557)
- Dithiothreitol inhibits the reaction [sodium arsenite results in increased phosphorylation of JUN protein] (PMID 11035063)
- Dithiothreitol inhibits the reaction [sodium arsenite results in increased phosphorylation of MAPK1 protein] (PMID 11035063)
- Dithiothreitol inhibits the reaction [sodium arsenite results in increased phosphorylation of MAPK3 protein] (PMID 11035063)
- Dithiothreitol results in increased reduction of [MT1 protein binds to Zinc] (PMID 22001350)
- [Pertussis Toxin co-treated with Dithiothreitol] inhibits the reaction [Aspirin inhibits the reaction [Lipopolysaccharides promotes the reaction [[RELA protein co-treated with NFKB1 protein] binds to TNF promoter]]] (PMID 9281604)
- Dithiothreitol inhibits the reaction [Melitten inhibits the reaction [Nitroprusside results in increased phosphorylation of NFKBIA protein]] (PMID 17067557)
- Dithiothreitol inhibits the reaction [Carbaryl inhibits the reaction [Lipopolysaccharides results in increased expression of NOS2 protein]] (PMID 15907790)
- Dithiothreitol inhibits the reaction [sodium arsenite results in increased cleavage of PARP1 protein] (PMID 11035063)
- Dithiothreitol inhibits the reaction [SOD1 protein affects the reaction [Asbestos, Serpentine results in increased oxidation of STAT6 protein]] (PMID 26699812)
- Dithiothreitol inhibits the reaction [Asbestos, Serpentine promotes the reaction [Polyethylene Glycols results in increased oxidation of STAT6 protein]] (PMID 26699812)
- Dithiothreitol inhibits the reaction [Asbestos, Serpentine promotes the reaction [polyethylene glycol-superoxide dismutase results in increased oxidation of STAT6 protein]] (PMID 26699812)
- Dithiothreitol inhibits the reaction [Asbestos, Serpentine results in increased oxidation of STAT6 protein] (PMID 26699812)
- Dithiothreitol inhibits the reaction [Polyethylene Glycols results in increased oxidation of STAT6 protein] (PMID 26699812)
- Dithiothreitol inhibits the reaction [polyethylene glycol-superoxide dismutase results in increased oxidation of STAT6 protein] (PMID 26699812)
- Dithiothreitol inhibits the reaction [sodium arsenite promotes the reaction [THY1 protein binds to THY1 protein]] (PMID 11035063)
- Dithiothreitol inhibits the reaction [4-hydroxy-2-nonenal inhibits the reaction [Lipopolysaccharides promotes the reaction [TLR4 protein binds to TLR4 protein]]] (PMID 19627980)
- Dithiothreitol inhibits the reaction [4-hydroxy-2-nonenal inhibits the reaction [Lipopolysaccharides results in increased activity of TLR4 protein]] (PMID 19627980)
- [Pertussis Toxin co-treated with Dithiothreitol] inhibits the reaction [Aspirin inhibits the reaction [Lipopolysaccharides results in increased expression of TNF mRNA]] (PMID 9281604)

Effects on cell and tissue processes:
- Dithiothreitol inhibits the reaction [tert-Butylhydroperoxide results in increased cell death], in Thymus Gland, Tumor Cells, Cultured (PMID 8031150)
- Dithiothreitol inhibits the reaction [Diamide results in increased glycogen catabolic process], in Hepatocytes, Cells, Cultured (PMID 8690080)
- Dithiothreitol inhibits the reaction [Vitamin K 3 results in increased glycogen catabolic process], in Hepatocytes, Cells, Cultured (PMID 8690080)
- Dithiothreitol inhibits the reaction [[sodium arsenite co-treated with IFNG protein] affects positive regulation of cell death], in Microvessels, Endothelial Cells, Cell Line (PMID 7743356)
- Dithiothreitol inhibits the reaction [[sodium arsenite co-treated with TNF protein] affects positive regulation of cell death], in Microvessels, Endothelial Cells, Cell Line (PMID 7743356)
- Dithiothreitol inhibits the reaction [linderalactone inhibits the reaction [[Lipopolysaccharides results in increased positive regulation of nitric oxide biosynthetic process] which results in increased abundance of Nitric Oxide]], in RAW 264.7 Cells (PMID 37741124)
- Dithiothreitol inhibits the reaction [zinc chloride results in increased positive regulation of protein homooligomerization], in Cell-Free System (PMID 29298433)
